SMAD2-SKI-NCOR complex

Organism: Homo sapiens

Subunits
Nuclear receptor corepressor 1 (NCOR1, UniProt O75376). Mediates transcriptional repression by certain nuclear receptors. Part of a complex which promotes histone deacetylation and the formation of repressive chromatin structures which may impede the access of basal transcription factors. Participates in the transcriptional repressor activity produced by BCL6.
Ski oncogene (SKI, UniProt P12755). May play a role in terminal differentiation of skeletal muscle cells but not in the determination of cells to the myogenic lineage. Functions as a repressor of TGF-beta signaling.
Mothers against decapentaplegic homolog 2 (SMAD2, UniProt Q15796). Receptor-regulated SMAD (R-SMAD) that is an intracellular signal transducer and transcriptional modulator activated by TGF-beta (transforming growth factor) and activin type 1 receptor kinases. Binds the TRE element in the promoter region of many genes that are regulated by TGF-beta and, on formation of the SMAD2/SMAD4 complex, activates transcription. May act as a tumor suppressor in colorectal carcinoma. Positively regulates PDPK1 kinase activity by stimulating its dissociation from the 14-3-3 protein YWHAQ which acts as a negative regulator.